Organism: Pseudomonas aeruginosa PAO1
Source: PAMDB

Proteins:
Periplasmic beta-glucosidase (bglX, PA1726)

Metabolites:
H2O; taxiphyllin; 4-hydroxybenzaldehyde; hydrogen+cyanide; beta-D-glucose

Pathway: taxiphyllin bioactivation (PWY-7089)